Pathway figure: Schematic presentation of PA biosynthetic pathway for Put, Spd and Spm in plants and its relationships with ethylene biosynthesis
Paper: Polyamines and abiotic stress tolerance in plants. Sarvajeet Singh Gill, et al. Plant Signal Behav. 2010 Jan;5(1):26-33. PMC2835953, F1

Caption: Schematic presentation of PA biosynthetic pathway for Put, Spd and Spm in plants and its relationships with ethylene biosynthesis. ADC, Arginine decarboxylase; CPA, N-Carbamoylputrescine amidohydrolase; ADI, Agmatine deiminase; ODC, Ornithine decarboxylase; DAO, Diamine oxidase; SPDS, Spermidine synthase; SPMS, Spermine synthase; SAM DC, SAM decarboxylase; dcSAM, decarboxylated S-adenosylmethionine; ACC, 1-aminocyclopropane-1-carboxylic acid.
